Reaction: Pail345p hs 18 0 18 2 (MNXM147551) + ADP (MNXM40333) = Pail34p hs 18 0 18 2 (MNXM148400) + ATP (MNXM3)
Not balanced or not checked.

The same reaction in each source database:
- BiGG: ADP C10H12N5O10P2 + H+ + Pail345p hs 18 0 18 2[c] = ATP C10H12N5O13P3 + Pail34p hs 18 0 18 2[c]

Names: PI34P5K 18 0 18 2

Source identifiers: BiGG PI34P5K_18_0_18_2
MetaNetX MNXR102692
